Reaction: Pro-Phe [side 1] = Pro-Phe [side 2]
Mass and charge balanced. Transport between compartments.
Compounds:
- Pro-Phe (MNXM738623; chebi:74795), C14H18N2O3, charge 0, SMILES O=C(O)[C@H](CC1=CC=CC=C1)NC(=O)[C@@H]1CCCN1

The same reaction in each source database:
- BiGG: Prolyl-Phenylalanine [model boundary] = Prolyl-Phenylalanine [extracellular]

Names: Exchange of ProPhe

Source identifiers: BiGG EX_prophe_e
MetaNetX MNXR157069
